Pathway: Huntington disease - Homo sapiens (human)
KEGG pathway hsa05016
Organism: Homo sapiens (human) (Eukaryotes > Animals > Mammals > Primates)
Class: Human Diseases > Neurodegenerative disease

Huntington disease (HD) is an autosomal-dominant neurodegenerative disorder that primarily affects medium spiny striatal neurons (MSN). The symptoms are choreiform, involuntary movements, personality changes and dementia. HD is caused by a CAG repeat expansion in the IT15 gene, which results in a long stretch of polyglutamine (polyQ) close to the amino-terminus of the HD protein huntingtin (Htt). Mutant Htt (mHtt) has effects both in the cytoplasm and in the nucleus. Full-length huntingtin is cleaved by proteases in the cytoplasm, leading to the formation of cytoplasmic and neuritic aggregates. mHtt also alters vesicular transport and recycling, causes cytosolic and mitochondrial Ca2+  overload, triggers endoplasmic reticulum stress through proteasomal dysfunction, and impairs autophagy function, increasing neuronal death susceptibility. N-terminal fragments containing the polyQ strech translocate to the nucleus where they impair transcription and induce neuronal death.

## Interactions and regulation
Key: -> activation, -| inhibition, => induced expression, =| repressed expression, --- binding, -+- dissociation, ..> indirect effect, -/- lost interaction, ... state change.
HTT -/- REST
the complex of REST + RCOR1 + SIN3A + HDAC1/HDAC2 =| BDNF
HTT -/- the complex of CLTA group (CLTA, CLTB, CLTC, CLTCL1) + AP2M1 group (AP2M1, AP2S1, AP2A1, AP2A2, AP2B1) + HIP1
HTT -> MAPK8/MAPK9/MAPK10
MAPK8/MAPK9/MAPK10 -| KLC3 group (KLC3, KIF5A, KIF5B, KIF5C, KLC1, KLC2, KLC4) (phosphorylation)
HTT -/- HIP1
the complex of HIP1 + IFT57 + CASP8 -> CASP3
the complex of CREB3 group (CREB3, CREB1, CREB3L4, CREB3L2, CREB3L3, CREB3L1, CREB5) + HTT + TAF4/TAF4B -/- PPARGC1A
PPARGC1A -/- TFAM; NRF1; SOD1; SOD2; GPX6 group (GPX6, GPX1, GPX2, GPX3, GPX5, GPX7, GPX8)
HTT -| STX1A
STX1A -| CACNA1B
the complex of HTT + TP53 => BAX; BBC3
L-Glutamate -> GRM5; GRIN1/GRIN2B; GRIA1 group (GRIA1, GRIA2, GRIA3, GRIA4)
GRM5 -> GNAQ
GNAQ -> PLCB1 group (PLCB1, PLCB2, PLCB3, PLCB4)
PLCB1 group -> D-myo-Inositol 1,4,5-trisphosphate
D-myo-Inositol 1,4,5-trisphosphate -> ITPR1
DLG4 -> GRIN1/GRIN2B
Calcium cation -> TGM2
HTT -> ITPR1
HTT -| SDHA group (SDHA, SDHB, SDHC, SDHD); UQCR11 group (UQCR11, CYC1, UQCRQ, UQCR10, UQCRHL, UQCRB, UQCRC1, UQCRC2, UQCRFS1, UQCRH, MT-CYB)
HTT -| KCNJ10 (indirect effect)
the complex of ERN1 + TRAF2 -> MAP3K5
MAP3K5 -> MAP2K7
MAP2K7 -> MAPK8/MAPK9/MAPK10 (phosphorylation)
HTT -> MAP3K10
HTT -| the complex of PSMA8 group (PSMA8, PSMA1, PSMA2, PSMA3, PSMA4, PSMA5, PSMA6, PSMA7, PSMB1, PSMB2, PSMB3, PSMB4, PSMB5, PSMB6, PSMB7) + PSMD14 group (PSMD14, ADRM1, PSMC1, PSMC2, PSMC3, PSMC4, PSMC5, PSMC6, PSMD1, PSMD2, PSMD3, PSMD4, PSMD7, PSMD8, PSMD9, PSMD11, PSMD12, PSMD13, SEM1, PSMD6)
MAP3K10 -> MAP2K7 (phosphorylation)
CYCS -> CASP9
CASP9 -> CASP3
APAF1 -> CASP9
MTOR -| the complex of ULK1/ULK2 + ATG13 + RB1CC1 + ATG101 (phosphorylation)
AMBRA1 -> BECN2/BECN1 (phosphorylation)
HTT -| BECN2/BECN1
ATG2A/ATG2B --- WIPI2/WIPI1
RB1CC1 -> the complex of BECN2/BECN1 + PIK3R4 + NRBF2 + PIK3C3 + ATG14 (phosphorylation)
the complex of BECN2/BECN1 + PIK3R4 + NRBF2 + PIK3C3 + ATG14 -> 1-Phosphatidyl-1D-myo-inositol 3-phosphate
1-Phosphatidyl-1D-myo-inositol 3-phosphate -> WIPI2/WIPI1

## Genes
NDUFC2-KCTD14 (100532726): NDUFC2-KCTD14 readthrough [K03968]
PPIF (10105): peptidylprolyl isomerase F [K09565; EC 5.2.1.8]
ACTR1B (10120): actin related protein 1B [K16575]
ACTR1A (10121): actin related protein 1A [K16575]
DNAL4 (10126): dynein axonemal light chain 4 [K10412]
PSMD14 (10213): proteasome 26S subunit, non-ATPase 14 [K03030]
TUBA1B (10376): tubulin alpha 1b [K07374]
TUBB3 (10381): tubulin beta 3 class III [K07375]
TUBB4A (10382): tubulin beta 4A class IVa [K07375]
TUBB4B (10383): tubulin beta 4B class IVb [K07375]
ATP5PD (10476): ATP synthase peripheral stalk subunit d [K02138]
CREB3 (10488): cAMP responsive element binding protein 3 [K09048]
DCTN2 (10540): dynactin subunit 2 [K10424]
DCTN6 (10671): dynactin subunit 6 [K10428]
107984365: cytochrome c oxidase subunit NDUFA4-like [K03948]
PPARGC1A (10891): PPARG coactivator 1 alpha [K07202]
UQCR11 (10975): ubiquinol-cytochrome c reductase, complex III subunit XI [K00420]
ADRM1 (11047): ADRM1 26S proteasome ubiquitin receptor [K06691]
DCTN3 (11258): dynactin subunit 3 [K10425]
TUBA3E (112714): tubulin alpha 3e [K07374]
TUBA3D (113457): tubulin alpha 3d [K07374]
AP2M1 (1173): adaptor related protein complex 2 subunit mu 1 [K11826]
AP2S1 (1175): adaptor related protein complex 2 subunit sigma 1 [K11827]
CLTA (1211): clathrin light chain A [K04644]
CLTB (1212): clathrin light chain B [K04645]
CLTC (1213): clathrin heavy chain [K04646]
COX6B2 (125965): cytochrome c oxidase subunit 6B2 [K02267]
NDUFA11 (126328): NADH:ubiquinone oxidoreductase subunit A11 [K03956]
DNAH14 (127602): dynein axonemal heavy chain 14 [K10408]
COX4I1 (1327): cytochrome c oxidase subunit 4I1 [K02263]
COX5B (1329): cytochrome c oxidase subunit 5B [K02265]
COX6A1 (1337): cytochrome c oxidase subunit 6A1 [K02266]
COX6A2 (1339): cytochrome c oxidase subunit 6A2 [K02266]
COX6B1 (1340): cytochrome c oxidase subunit 6B1 [K02267]
COX6C (1345): cytochrome c oxidase subunit 6C [K02268]
COX7A1 (1346): cytochrome c oxidase subunit 7A1 [K02270]
COX7A2 (1347): cytochrome c oxidase subunit 7A2 [K02270]
COX7B (1349): cytochrome c oxidase subunit 7B [K02271]
COX7C (1350): cytochrome c oxidase subunit 7C [K02272]
COX8A (1351): cytochrome c oxidase subunit 8A [K02273]
CREB1 (1385): cAMP responsive element binding protein 1 [K05870]
CREBBP (1387): CREB binding lysine acetyltransferase [K04498; EC 2.3.1.48]
PSMA8 (143471): proteasome 20S subunit alpha 8 [K02731; EC 3.4.25.1]
DNAH2 (146754): dynein axonemal heavy chain 2 [K10408]
KLC3 (147700): kinesin light chain 3 [K10407]
CREB3L4 (148327): cAMP responsive element binding protein 3 like 4 [K09048]
CYC1 (1537): cytochrome c1 [K00413]
AP2A1 (160): adaptor related protein complex 2 subunit alpha 1 [K11824]
AP2A2 (161): adaptor related protein complex 2 subunit alpha 2 [K11824]
AP2B1 (163): adaptor related protein complex 2 subunit beta 1 [K11825]
DCTN1 (1639): dynactin subunit 1 [K04648]
COX7B2 (170712): cytochrome c oxidase subunit 7B2 [K02271]
DLG4 (1742): discs large MAGUK scaffold protein 4 [K11828]
DNAH5 (1767): dynein axonemal heavy chain 5 [K10408]
DNAH6 (1768): dynein axonemal heavy chain 6 [K10408]
DNAH8 (1769): dynein axonemal heavy chain 8 [K10408]
DNAH9 (1770): dynein axonemal heavy chain 9 [K10408]
DNAH10 (196385): dynein axonemal heavy chain 10 [K10408]
DNAH12 (201625): dynein axonemal heavy chain 12 [K10408]
TUBB (203068): tubulin beta class I [K07375]
EP300 (2033): EP300 lysine acetyltransferase [K04498; EC 2.3.1.48]
ERN1 (2081): endoplasmic reticulum to nucleus signaling 1 [K08852; EC 2.7.11.1, 3.1.26.-]
ATG14 (22863): autophagy related 14 [K17889]
ATG2A (23130): autophagy related 2A [K17906]
RCOR1 (23186): REST corepressor 1 [K11829]
PLCB1 (23236): phospholipase C beta 1 [K05858; EC 3.1.4.11]
POLR2J2 (246721): RNA polymerase II subunit J2 [K03008]
MTOR (2475): mechanistic target of rapamycin kinase [K07203; EC 2.7.11.1]
GPX6 (257202): glutathione peroxidase 6 [K00432; EC 1.11.1.9]
SIN3A (25942): SIN3 transcription regulator family member A [K11644]
DNAH1 (25981): dynein axonemal heavy chain 1 [K10408]
TUBB8B (260334): tubulin beta 8B [K07375]
WIPI2 (26100): WD repeat domain, phosphoinositide interacting 2 [K17908]
DNAI1 (27019): dynein axonemal intermediate chain 1 [K10409]
UQCRQ (27089): ubiquinol-cytochrome c reductase complex III subunit VII [K00418]
BBC3 (27113): BCL2 binding component 3 [K10132]
GNAQ (2776): G protein subunit alpha q [K04634]
GPX1 (2876): glutathione peroxidase 1 [K00432; EC 1.11.1.9]
GPX2 (2877): glutathione peroxidase 2 [K00432; EC 1.11.1.9]
GPX3 (2878): glutathione peroxidase 3 [K00432; EC 1.11.1.9]
GPX5 (2880): glutathione peroxidase 5 [K00432; EC 1.11.1.9]
GPX7 (2882): glutathione peroxidase 7 [K00432; EC 1.11.1.9]
GRIA1 (2890): glutamate ionotropic receptor AMPA type subunit 1 [K05197]
GRIA2 (2891): glutamate ionotropic receptor AMPA type subunit 2 [K05198]
GRIA3 (2892): glutamate ionotropic receptor AMPA type subunit 3 [K05199]
GRIA4 (2893): glutamate ionotropic receptor AMPA type subunit 4 [K05200]
GRIN1 (2902): glutamate ionotropic receptor NMDA type subunit 1 [K05208]
GRIN2B (2904): glutamate ionotropic receptor NMDA type subunit 2B [K05210]
SLC25A4 (291): solute carrier family 25 member 4 [K05863]
GRM5 (2915): glutamate metabotropic receptor 5 [K04604]
SLC25A5 (292): solute carrier family 25 member 5 [K05863]
SLC25A6 (293): solute carrier family 25 member 6 [K05863]
UQCR10 (29796): ubiquinol-cytochrome c reductase, complex III subunit X [K00419]
NRBF2 (29982): nuclear receptor binding factor 2 [K21246]
HTT (3064): huntingtin [K04533]
HDAC1 (3065): histone deacetylase 1 [K06067; EC 3.5.1.98]
HDAC2 (3066): histone deacetylase 2 [K06067; EC 3.5.1.98]
PIK3R4 (30849): phosphoinositide-3-kinase regulatory subunit 4 [K08333; EC 2.7.11.1]
HIP1 (3092): huntingtin interacting protein 1 [K04559]
APAF1 (317): apoptotic peptidase activating factor 1 [K02084]
COX8C (341947): cytochrome c oxidase subunit 8C [K02273]
TUBB8 (347688): tubulin beta 8 class VIII [K07375]
TUBB2B (347733): tubulin beta 2B class IIb [K07375]
ITPR1 (3708): inositol 1,4,5-trisphosphate receptor type 1 [K04958]
NDUFS7 (374291): NADH:ubiquinone oxidoreductase core subunit S7 [K03940; EC 7.1.1.2]
KCNJ10 (3766): potassium inwardly rectifying channel subfamily J member 10 [K05003]
KIF5A (3798): kinesin family member 5A [K10396; EC 5.6.1.3]
KIF5B (3799): kinesin family member 5B [K10396; EC 5.6.1.3]
KIF5C (3800): kinesin family member 5C [K10396; EC 5.6.1.3]
KLC1 (3831): kinesin light chain 1 [K10407]
TBPL2 (387332): TATA-box binding protein like 2 [K03120]
MAP3K5 (4217): mitogen-activated protein kinase kinase kinase 5 [K04426; EC 2.7.11.25]
MAP3K10 (4294): mitogen-activated protein kinase kinase kinase 10 [K04418; EC 2.7.11.25]
UQCRHL (440567): ubiquinol-cytochrome c reductase hinge protein like [K00416]
BECN2 (441925): beclin 2 [K08334]
MT-ATP6 (4508): ATP synthase F0 subunit 6 [K02126]
MT-ATP8 (4509): ATP synthase F0 subunit 8 [K02125]
MT-CO1 (4512): cytochrome c oxidase subunit I [K02256; EC 7.1.1.9]
MT-CO2 (4513): cytochrome c oxidase subunit II [K02261]
MT-CO3 (4514): cytochrome c oxidase subunit III [K02262]
MT-CYB (4519): cytochrome b [K00412]
MT-ND1 (4535): NADH dehydrogenase subunit 1 [K03878; EC 7.1.1.2]
MT-ND2 (4536): NADH dehydrogenase subunit 2 [K03879; EC 7.1.1.2]
MT-ND3 (4537): NADH dehydrogenase subunit 3 [K03880; EC 7.1.1.2]
MT-ND4 (4538): NADH dehydrogenase subunit 4 [K03881; EC 7.1.1.2]
MT-ND4L (4539): NADH dehydrogenase subunit 4L [K03882; EC 7.1.1.2]
MT-ND5 (4540): NADH dehydrogenase subunit 5 [K03883; EC 7.1.1.2]
MT-ND6 (4541): NADH dehydrogenase subunit 6 [K03884; EC 7.1.1.2]
NDUFA1 (4694): NADH:ubiquinone oxidoreductase subunit A1 [K03945]
NDUFA2 (4695): NADH:ubiquinone oxidoreductase subunit A2 [K03946]
NDUFA3 (4696): NADH:ubiquinone oxidoreductase subunit A3 [K03947]
COXFA4 (4697): cytochrome c oxidase associated subunit FA4 [K03948]
NDUFA5 (4698): NADH:ubiquinone oxidoreductase subunit A5 [K03949]
NDUFA6 (4700): NADH:ubiquinone oxidoreductase subunit A6 [K03950]
NDUFA7 (4701): NADH:ubiquinone oxidoreductase subunit A7 [K03951]
NDUFA8 (4702): NADH:ubiquinone oxidoreductase subunit A8 [K03952]
NDUFA9 (4704): NADH:ubiquinone oxidoreductase subunit A9 [K03953]
NDUFA10 (4705): NADH:ubiquinone oxidoreductase subunit A10 [K03954]
NDUFAB1 (4706): NADH:ubiquinone oxidoreductase subunit AB1 [K03955]
NDUFB1 (4707): NADH:ubiquinone oxidoreductase subunit B1 [K03957]
NDUFB2 (4708): NADH:ubiquinone oxidoreductase subunit B2 [K03958]
NDUFB3 (4709): NADH:ubiquinone oxidoreductase subunit B3 [K03959]
NDUFB4 (4710): NADH:ubiquinone oxidoreductase subunit B4 [K03960]
NDUFB5 (4711): NADH:ubiquinone oxidoreductase subunit B5 [K03961]
NDUFB6 (4712): NADH:ubiquinone oxidoreductase subunit B6 [K03962]
NDUFB7 (4713): NADH:ubiquinone oxidoreductase subunit B7 [K03963]
NDUFB8 (4714): NADH:ubiquinone oxidoreductase subunit B8 [K03964]
NDUFB9 (4715): NADH:ubiquinone oxidoreductase subunit B9 [K03965]
NDUFB10 (4716): NADH:ubiquinone oxidoreductase subunit B10 [K03966]
NDUFC1 (4717): NADH:ubiquinone oxidoreductase subunit C1 [K03967]
NDUFC2 (4718): NADH:ubiquinone oxidoreductase subunit C2 [K03968]
NDUFS1 (4719): NADH:ubiquinone oxidoreductase core subunit S1 [K03934; EC 7.1.1.2]
NDUFS2 (4720): NADH:ubiquinone oxidoreductase core subunit S2 [K03935; EC 7.1.1.2]
NDUFS3 (4722): NADH:ubiquinone oxidoreductase core subunit S3 [K03936; EC 7.1.1.2]
NDUFV1 (4723): NADH:ubiquinone oxidoreductase core subunit V1 [K03942; EC 7.1.1.2]
NDUFS4 (4724): NADH:ubiquinone oxidoreductase subunit S4 [K03937]
NDUFS5 (4725): NADH:ubiquinone oxidoreductase subunit S5 [K03938]
NDUFS6 (4726): NADH:ubiquinone oxidoreductase subunit S6 [K03939]
NDUFS8 (4728): NADH:ubiquinone oxidoreductase core subunit S8 [K03941; EC 7.1.1.2]
NDUFV2 (4729): NADH:ubiquinone oxidoreductase core subunit V2 [K03943; EC 7.1.1.2]
NDUFV3 (4731): NADH:ubiquinone oxidoreductase subunit V3 [K03944]
NRF1 (4899): nuclear respiratory factor 1 [K11831]
GPX8 (493869): glutathione peroxidase 8 (putative) [K00432; EC 1.11.1.9]
ATP5F1A (498): ATP synthase F1 subunit alpha [K02132]
ATP5F1B (506): ATP synthase F1 subunit beta [K02133; EC 7.1.2.2]
ATP5F1C (509): ATP synthase F1 subunit gamma [K02136]
NDUFA13 (51079): NADH:ubiquinone oxidoreductase subunit A13 [K11353]
DCTN4 (51164): dynactin subunit 4 [K10426]
ATP5F1D (513): ATP synthase F1 subunit delta [K02134]
ATP5F1E (514): ATP synthase F1 subunit epsilon [K02135]
ATP5PB (515): ATP synthase peripheral stalk-membrane subunit b [K02127]
ATP5MC1 (516): ATP synthase membrane subunit c locus 1 [K02128]
ATP5MC2 (517): ATP synthase membrane subunit c locus 2 [K02128]
ATP5MC3 (518): ATP synthase membrane subunit c locus 3 [K02128]
TUBA8 (51807): tubulin alpha 8 [K07374]
ATP5PF (522): ATP synthase peripheral stalk subunit F6 [K02131]
PIK3C3 (5289): phosphatidylinositol 3-kinase catalytic subunit type 3 [K00914; EC 2.7.1.137]
PLCB2 (5330): phospholipase C beta 2 [K05858; EC 3.1.4.11]
PLCB3 (5331): phospholipase C beta 3 [K05858; EC 3.1.4.11]
PLCB4 (5332): phospholipase C beta 4 [K05858; EC 3.1.4.11]
ATP5PO (539): ATP synthase peripheral stalk subunit OSCP [K02137]
CYCS (54205): cytochrome c, somatic [K08738]
POLR2A (5430): RNA polymerase II subunit A [K03006; EC 2.7.7.6]
POLR2B (5431): RNA polymerase II subunit B [K03010; EC 2.7.7.6]
POLR2C (5432): RNA polymerase II subunit C [K03011]
POLR2D (5433): RNA polymerase II subunit D [K03012]
POLR2E (5434): RNA polymerase II, I and III subunit E [K03013]
POLR2F (5435): RNA polymerase II, I and III subunit F [K03014]
POLR2G (5436): RNA polymerase II subunit G [K03015]
POLR2H (5437): RNA polymerase II, I and III subunit H [K03016]
POLR2I (5438): RNA polymerase II subunit I [K03017]
POLR2J (5439): RNA polymerase II subunit J [K03008]
POLR2K (5440): RNA polymerase II, I and III subunit K [K03009]
POLR2L (5441): RNA polymerase II, I and III subunit L [K03007]
NDUFB11 (54539): NADH:ubiquinone oxidoreductase subunit B11 [K11351]
PPARG (5468): peroxisome proliferator activated receptor gamma [K08530]
POLR2J3 (548644): RNA polymerase II subunit J3 [K03008]
WIPI1 (55062): WD repeat domain, phosphoinositide interacting 1 [K17908]
IFT57 (55081): intraflagellar transport 57 [K04638]
ATG2B (55102): autophagy related 2B [K17906]
DNAH3 (55567): dynein axonemal heavy chain 3 [K10408]
AMBRA1 (55626): autophagy and beclin 1 regulator 1 [K17985]
ACTR10 (55860): actin related protein 10 [K16576]
NDUFA12 (55967): NADH:ubiquinone oxidoreductase subunit A12 [K11352]
MAPK8 (5599): mitogen-activated protein kinase 8 [K04440; EC 2.7.11.24]
MAPK9 (5601): mitogen-activated protein kinase 9 [K04440; EC 2.7.11.24]
MAPK10 (5602): mitogen-activated protein kinase 10 [K04440; EC 2.7.11.24]
MAP2K7 (5609): mitogen-activated protein kinase kinase 7 [K04431; EC 2.7.12.2]
DNAH7 (56171): dynein axonemal heavy chain 7 [K10408]
PSMA1 (5682): proteasome 20S subunit alpha 1 [K02725; EC 3.4.25.1]
PSMA2 (5683): proteasome 20S subunit alpha 2 [K02726; EC 3.4.25.1]
PSMA3 (5684): proteasome 20S subunit alpha 3 [K02727; EC 3.4.25.1]
PSMA4 (5685): proteasome 20S subunit alpha 4 [K02728; EC 3.4.25.1]
PSMA5 (5686): proteasome 20S subunit alpha 5 [K02729; EC 3.4.25.1]
PSMA6 (5687): proteasome 20S subunit alpha 6 [K02730; EC 3.4.25.1]
PSMA7 (5688): proteasome 20S subunit alpha 7 [K02731; EC 3.4.25.1]
PSMB1 (5689): proteasome 20S subunit beta 1 [K02732; EC 3.4.25.1]
PSMB2 (5690): proteasome 20S subunit beta 2 [K02734; EC 3.4.25.1]
COXFA4L2 (56901): cytochrome c oxidase hypoxia associated subunit FA4L2 [K03948]
PSMB3 (5691): proteasome 20S subunit beta 3 [K02735; EC 3.4.25.1]
PSMB4 (5692): proteasome 20S subunit beta 4 [K02736; EC 3.4.25.1]
PSMB5 (5693): proteasome 20S subunit beta 5 [K02737; EC 3.4.25.1]
PSMB6 (5694): proteasome 20S subunit beta 6 [K02738; EC 3.4.25.1]
PSMB7 (5695): proteasome 20S subunit beta 7 [K02739; EC 3.4.25.1]
PSMC1 (5700): proteasome 26S subunit, ATPase 1 [K03062]
PSMC2 (5701): proteasome 26S subunit, ATPase 2 [K03061]
PSMC3 (5702): proteasome 26S subunit, ATPase 3 [K03065]
PSMC4 (5704): proteasome 26S subunit, ATPase 4 [K03063]
PSMC5 (5705): proteasome 26S subunit, ATPase 5 [K03066]
PSMC6 (5706): proteasome 26S subunit, ATPase 6 [K03064]
PSMD1 (5707): proteasome 26S subunit, non-ATPase 1 [K03032]
PSMD2 (5708): proteasome 26S subunit ubiquitin receptor, non-ATPase 2 [K03028]
PSMD3 (5709): proteasome 26S subunit, non-ATPase 3 [K03033]
PSMD4 (5710): proteasome 26S subunit ubiquitin receptor, non-ATPase 4 [K03029]
PSMD7 (5713): proteasome 26S subunit, non-ATPase 7 [K03038]
PSMD8 (5714): proteasome 26S subunit, non-ATPase 8 [K03031]
PSMD9 (5715): proteasome 26S subunit, non-ATPase 9 [K06693]
PSMD11 (5717): proteasome 26S subunit, non-ATPase 11 [K03036]
PSMD12 (5718): proteasome 26S subunit, non-ATPase 12 [K03035]
PSMD13 (5719): proteasome 26S subunit, non-ATPase 13 [K03039]
BAX (581): BCL2 associated X, apoptosis regulator [K02159]
REST (5978): RE1 silencing transcription factor [K09222]
ATG101 (60673): autophagy related 101 [K19730]
BDNF (627): brain derived neurotrophic factor [K04355]
SDHA (6389): succinate dehydrogenase complex flavoprotein subunit A [K00234; EC 1.3.5.1]
SDHB (6390): succinate dehydrogenase complex iron sulfur subunit B [K00235; EC 1.3.5.1]
SDHC (6391): succinate dehydrogenase complex subunit C [K00236]
SDHD (6392): succinate dehydrogenase complex subunit D [K00237]
DNAI2 (64446): dynein axonemal intermediate chain 2 [K11143]
CREB3L2 (64764): cAMP responsive element binding protein 3 like 2 [K09048]
KLC2 (64837): kinesin light chain 2 [K10407]
SLC1A2 (6506): solute carrier family 1 member 2 [K05613]
SLC1A3 (6507): solute carrier family 1 member 3 [K05614]
SOD1 (6647): superoxide dismutase 1 [K04565; EC 1.15.1.1]
SOD2 (6648): superoxide dismutase 2 [K04564; EC 1.15.1.1]
SP1 (6667): Sp1 transcription factor [K04684]
STX1A (6804): syntaxin 1A [K04560]
TAF4 (6874): TATA-box binding protein associated factor 4 [K03129]
TAF4B (6875): TATA-box binding protein associated factor 4b [K03129]
TBP (6908): TATA-box binding protein [K03120]
TFAM (7019): transcription factor A, mitochondrial [K11830]
TGM2 (7052): transglutaminase 2 [K05625; EC 2.3.2.13]
TP53 (7157): tumor protein p53 [K04451]
TRAF2 (7186): TNF receptor associated factor 2 [K03173; EC 2.3.2.27]
TUBA4A (7277): tubulin alpha 4a [K07374]
TUBA3C (7278): tubulin alpha 3c [K07374]
TUBB2A (7280): tubulin beta 2A class IIa [K07375]
UCP1 (7350): uncoupling protein 1 [K08769]
UQCRB (7381): ubiquinol-cytochrome c reductase binding protein [K00417]
UQCRC1 (7384): ubiquinol-cytochrome c reductase core protein 1 [K00414]
UQCRC2 (7385): ubiquinol-cytochrome c reductase core protein 2 [K00415]
UQCRFS1 (7386): ubiquinol-cytochrome c reductase, Rieske iron-sulfur polypeptide 1 [K00411; EC 7.1.1.8]
UQCRH (7388): ubiquinol-cytochrome c reductase hinge protein [K00416]
VDAC1 (7416): voltage dependent anion channel 1 [K05862]
VDAC2 (7417): voltage dependent anion channel 2 [K15040]
VDAC3 (7419): voltage dependent anion channel 3 [K15041]
CACNA1B (774): calcium voltage-gated channel subunit alpha1 B [K04849]
DNALI1 (7802): dynein axonemal light intermediate chain 1 [K10410]
TUBA1A (7846): tubulin alpha 1a [K07374]
SEM1 (7979): SEM1 26S proteasome subunit [K10881]
TUBAL3 (79861): tubulin alpha like 3 [K07374]
TUBA4B (80086): tubulin alpha 4b [K07374]
TUBB1 (81027): tubulin beta 1 class VI [K07375]
CLTCL1 (8218): clathrin heavy chain like 1 [K04646]
SLC25A31 (83447): solute carrier family 25 member 31 [K05863]
DNAL1 (83544): dynein axonemal light chain 1 [K10411]
CASP3 (836): caspase 3 [K02187; EC 3.4.22.56]
ULK1 (8408): unc-51 like autophagy activating kinase 1 [K08269, K21357; EC 2.7.11.1, 2.7.11.1]
CASP8 (841): caspase 8 [K04398; EC 3.4.22.61]
CASP9 (842): caspase 9 [K04399; EC 3.4.22.62]
DCTN5 (84516): dynactin subunit 5 [K10427]
TUBB6 (84617): tubulin beta 6 class V [K07375]
CREB3L3 (84699): cAMP responsive element binding protein 3 like 3 [K09048]
COX4I2 (84701): cytochrome c oxidase subunit 4I2 [K02263]
TUBA1C (84790): tubulin alpha 1c [K07374]
DNAH17 (8632): dynein axonemal heavy chain 17 [K10408]
BECN1 (8678): beclin 1 [K08334]
DNAH11 (8701): dynein axonemal heavy chain 11 [K10408]
KLC4 (89953): kinesin light chain 4 [K10407]
HAP1 (9001): huntingtin associated protein 1 [K04647]
CREB3L1 (90993): cAMP responsive element binding protein 3 like 1 [K09048]
COX7A2L (9167): cytochrome c oxidase subunit 7A2 like [K02270]
COX5A (9377): cytochrome c oxidase subunit 5A [K02264]
TBPL1 (9519): TATA-box binding protein like 1 [K03120]
CREB5 (9586): cAMP responsive element binding protein 5 [K09047]
ULK2 (9706): unc-51 like autophagy activating kinase 2 [K08269; EC 2.7.11.1]
ATG13 (9776): autophagy related 13 [K08331]
RB1CC1 (9821): RB1 inducible coiled-coil 1 [K17589]
PSMD6 (9861): proteasome 26S subunit, non-ATPase 6 [K03037]

## Compounds on the reference map, across all species
L-Glutamate; Calcium cation; Potassium cation; D-myo-Inositol 1,4,5-trisphosphate; Sodium cation; 1-Phosphatidyl-1D-myo-inositol 3-phosphate

## Network elements
Mutation-caused aberrant Htt to retrograde axonal transport (N00977): (HTT*+HAP1) -| (DCTN+DNAH+DNAI+DNALI1+DNAL) == (TUBA+TUBB)
Mutation-caused aberrant Htt to anterograde axonal transport (N00979): HTT* -> JNK3 -| (KIF5+KLC) == (TUBA+TUBB)
Mutation-caused aberrant Htt to REST-mediated transcriptional repression (N00980): HTT* // REST == (SIN3A+RCOR1+(HDAC1,HDAC2)) =| BDNF
Mutation-caused aberrant Htt to CREB-mediated transcription (N00981): HTT* -| (CREB+TAF4) => PPARGC1A
Mutation-caused aberrant Htt to p53-mediated transcription (N00982): HTT* -> TP53 => (BAX,BBC3)
Mutation-caused aberrant Htt to extrinsic apoptotic pathway (N00983): HTT* // (HIP1+IFT57) -> CASP8 -> CASP3
Mutation-caused aberrant Htt to mGluR5-Ca2+ -apoptotic pathway (N00985): Glutamate -> GRM5 -> GNAQ -> PLCB -> IP3 -> (ITPR+HTT*) -> Ca2+ -- MCU -> Ca2+(mito) -- MPTP -> CYCS == APAF1 -> CASP9 -> (CASP3,CASP7)
Mutation-caused aberrant Htt to VGCC-Ca2+ -apoptotic pathway (N00986): HTT* -| STX1A -| VGCC(N-type) -> Ca2+
Mutation-caused aberrant Htt to transport of calcium (N00987): HTT* // DLG4 -> NMDAR -> Ca2+ -- MCU -> Ca2+(mito) -- MPTP -> CYCS == APAF1 -> CASP9 -> CASP3
Mutation-caused aberrant Htt to electron transfer in Complex II (N00989): HTT* -| CxII -> QH2
Mutation-caused aberrant Htt to electron transfer in Complex III (N00991): HTT* -| CxIII -> CytC
Mutation-caused aberrant Htt to TNF-JNK signaling pathway (N00992): HTT* -> MLK2 -> MKK7 -> JNK
Mutation-caused aberrant Htt to autophagy-vesicle nucleation (N00993): HTT* -| (BECN1+PIK3C3+ATG14+PIK3R4+AMBRA1) -> PI3P
Mutation-caused aberrant Htt to 26S proteasome-mediated protein degradation (N01061): HTT* -| 26S

## Diseases
Huntington disease (H00059)

## Drugs
Tominersen sodium (JAN); Tominersen (USAN/INN); Votoplam (USAN/INN)

## Related pathways
Oxidative phosphorylation; RNA polymerase; Basal transcription factors; Proteasome; Calcium signaling pathway; p53 signaling pathway; Autophagy - animal; Protein processing in endoplasmic reticulum; Endocytosis; Apoptosis; Glutamatergic synapse

## References
Landles C and Bates GP. Huntingtin and the molecular pathogenesis of Huntington's disease. Fourth in molecular medicine review series. EMBO Rep 5:958-63 (2004) doi:10.1038/sj.embor.7400250
Borrell-Pages M et al. Huntington's disease: from huntingtin function and dysfunction to therapeutic strategies. Cell Mol Life Sci 63:2642-60 (2006) doi:10.1007/s00018-006-6242-0
Bossy-Wetzel E et al. Mutant huntingtin and mitochondrial dysfunction. Trends Neurosci 31:609-16 (2008) doi:10.1016/j.tins.2008.09.004
Cattaneo E et al. Normal huntingtin function: an alternative approach to Huntington's disease. Nat Rev Neurosci 6:919-30 (2005) doi:10.1038/nrn1806
Bezprozvanny I and Hayden MR. Deranged neuronal calcium signaling and Huntington disease. Biochem Biophys Res Commun 322:1310-7 (2004) doi:10.1016/j.bbrc.2004.08.035
Sawa A et al. Mechanisms of neuronal cell death in Huntington's disease. Cytogenet Genome Res 100:287-95 (2003) doi:10.1159/000072864
Ross CA. Polyglutamine pathogenesis: emergence of unifying mechanisms for Huntington's disease and related disorders. Neuron 35:819-22 (2002) doi:10.1016/S0896-6273(02)00872-3
Ross CA. Huntington's disease: new paths to pathogenesis. Cell 118:4-7 (2004) doi:10.1016/j.cell.2004.06.022
Coffey ET. Nuclear and cytosolic JNK signalling in neurons. Nat Rev Neurosci 15:285-99 (2014) doi:10.1038/nrn3729
Morfini GA et al. Pathogenic huntingtin inhibits fast axonal transport by activating JNK3 and phosphorylating kinesin. Nat Neurosci 12:864-71 (2009) doi:10.1038/nn.2346
Kumar P et al. Ion Channels in Neurological Disorders. Adv Protein Chem Struct Biol 103:97-136 (2016) doi:10.1016/bs.apcsb.2015.10.006
Proft J and Weiss N. Rectifying rectifier channels in Huntington disease. Commun Integr Biol 7:e29410 (2014) doi:10.4161/cib.29410
Tang TS et al. Disturbed Ca2+ signaling and apoptosis of medium spiny neurons in Huntington's disease. Proc Natl Acad Sci U S A 102:2602-7 (2005) doi:10.1073/pnas.0409402102
Mackay JP et al. Cause or compensation?-Altered neuronal Ca(2+) handling in Huntington's disease. CNS Neurosci Ther 24:301-310 (2018) doi:10.1111/cns.12817
Mattson MP. Accomplices to neuronal death. Nature 415:377-9 (2002) doi:10.1038/415377a
McGill JK and Beal MF. PGC-1alpha, a new therapeutic target in Huntington's disease? Cell 127:465-8 (2006) doi:10.1016/j.cell.2006.10.023
Intihar TA et al. Mitochondrial Dysfunction in Huntington's Disease; Interplay Between HSF1, p53 and PGC-1alpha Transcription Factors. Front Cell Neurosci 13:103 (2019) doi:10.3389/fncel.2019.00103
La Spada AR and Morrison RS. The power of the dark side: Huntington's disease protein and p53 form a deadly alliance. Neuron 47:1-3 (2005) doi:10.1016/j.neuron.2005.06.023
Lesort M et al. Does tissue transglutaminase play a role in Huntington's disease? Neurochem Int 40:37-52 (2002) doi:10.1016/S0197-0186(01)00059-6
Bae BI et al. p53 mediates cellular dysfunction and behavioral abnormalities in Huntington's disease. Neuron 47:29-41 (2005) doi:10.1016/j.neuron.2005.06.005
Li SH et al. Interaction of Huntington disease protein with transcriptional activator Sp1. Mol Cell Biol 22:1277-87 (2002) doi:10.1128/MCB.22.5.1277-1287.2002
Vidal RL et al. Targeting autophagy in neurodegenerative diseases. Trends Pharmacol Sci 35:583-91 (2014) doi:10.1016/j.tips.2014.09.002
Shibata M et al. Regulation of intracellular accumulation of mutant Huntingtin by Beclin 1. J Biol Chem 281:14474-85 (2006) doi:10.1074/jbc.M600364200
